Organism: Homo sapiens
Source: TRRUST v2
Content: regulatory links found by sentence-based text mining and checked by hand

Activated targets (2):
- BUB1B (BUB1 mitotic checkpoint serine/threonine kinase B): PMID 17478512
- PCYT1A (phosphate cytidylyltransferase 1A, choline): PMID 14702349

Targets, direction not stated (2):
- ESCO2 (establishment of sister chromatid cohesion N-acetyltransferase 2): PMID 20116366
- TALDO1 (transaldolase 1): PMID 14702349

Transcription factor: ZNF143 (zinc finger protein 143)
